Reaction: reduced cytochrome P450 + O2 + Tegafur = Succinic aldehyde + 5-FU + oxidized cytochrome P450 + H2O
Not balanced or not checked.
Compounds:
- reduced cytochrome P450 (MNXM12867; chebi:4058)
- O2 (MNXM735438; chebi:15379), O2, charge 0, SMILES O=O
- Tegafur (MNXM9133; chebi:32188), C8H9FN2O3, charge 0, SMILES O=C1NC(=O)N(C2CCCO2)C=C1F
- Succinic aldehyde (MNXM12965; chebi:80762), C4H6O2, charge 0, SMILES O=CCCC=O
- 5-FU (MNXM1368742; seedM:cpd04810), C4H3FN2O2, charge 0, SMILES O=C1N=CC(F)C(=O)N1
- oxidized cytochrome P450 (MNXM66023; chebi:4057)
- H2O (WATER; mnx:WATER), H2O, charge 0, SMILES [H]O[H]

The same reaction in each source database:
- ModelSEED: O2 + 2 H+ + Tegafur + Reduced flavoprotein (cytochrome P-450) = H2O + 5-FU + Succindialdehyde + Oxidized flavoprotein (cytochrome P-450)

Names: tegafur monooxygenase; R_TEGAMO

Source identifiers: ModelSEED rxn34694
MetaNetX MNXR197343
